D-xylose degradation III

Organisms with evidence: Escherichia coli str. K-12 substr. MG1655, Haloferax volcanii, Caulobacter vibrioides CB15, Saccharolobus solfataricus P2, Saccharolobus solfataricus, Acinetobacter baylyi ADP1
Source: MetaCyc
The source copy stores no step order; order and directions below are inferred from shared metabolites.

Identifier: PWY-6760
Synonyms: α-D-xylose degradation III; Weimberg pathway
Pathway class: D-xylose Degradation
Part of: superpathway of pentose and pentitol degradation
Expected taxonomic range: Archaea
Key reactions: 2-keto-3-deoxy-D-arabinonate dehydratase; D-xylose dehydrogenase (D-xylono-1,4-lactone-forming)

Reactions in order:
1. D-xylopyranose + NADP+ => D-xylono-1,4-lactone + NADPH + H+ (EC 1.1.1.424; RXN-21503)
   enzyme: D-xylose dehydrogenase (D-xylono-1,4-lactone-forming), gene not recorded
2. D-xylono-1,4-lactone + H2O => D-xylonate + H+ (EC 3.1.1.68; RXN-19753)
   enzyme: D-xylono-1,4-lactonase, gene not recorded
3. D-xylonate => H2O + 2-dehydro-3-deoxy-D-arabinonate (EC 4.2.1.82; XYLONATE-DEHYDRATASE-RXN)
   enzyme: D-xylonate dehydratase [Escherichia coli], encoded by yagF (b0269); located in cytosol
   enzyme: D-xylonate dehydratase [Haloferax volcanii], encoded by xad (HVO_B0038A)
   enzyme: D-xylonate dehydratase [Escherichia coli], encoded by yjhG (b4297); activated by Mn2+, Mg2+; located in cytosol
   enzyme: xylonate dehydratase [Caulobacter crescentus], encoded by xylD (A0A0H3C6H6); cofactors: Mg2+, a [FeS] iron-sulfur cluster
   enzyme: D-xylonate dehydratase [Sulfolobus solfataricus], encoded by SSO26655 (Q97VG1)
4. 2-dehydro-3-deoxy-D-arabinonate => 2,5-dioxopentanoate + H2O (EC 4.2.1.141; RXN-8777)
   enzyme: 2-keto-3-deoxyxylonate dehydratase [Haloferax volcanii], encoded by HVO_B0027
   enzyme: 2-keto-3-deoxy-D-arabinonate dehydratase [Sulfolobus solfataricus], encoded by kdaD (SSO3118)
   enzyme: 2-dehydro-3-deoxy-D-arabinonate dehydratase [Caulobacter crescentus], encoded by xylX (A0A0H3C4T2)
5. 2,5-dioxopentanoate + H2O + NADP+ => 2-oxoglutarate + NADPH + 2 H+ (EC 1.2.1.26; 25-DIOXOVALERATE-DEHYDROGENASE-RXN)
   enzyme: α-ketoglutarate semialdehyde dehydrogenase [Haloferax volcanii], encoded by HVO_B0039
   enzyme: 2,5-dioxovalerate dehydrogenase [Caulobacter crescentus], encoded by xylA (A0A0H3C801)
   enzyme: 2,5-dioxopentanoate dehydrogenase [Sulfolobus solfataricus], encoded by dopDH (SSO3117)
   enzyme: α-ketoglutaric semialdehyde dehydrogenase, encoded by lhpG (Q88NF5)
   enzyme: α-ketoglutarate semialdehyde dehydrogenase [Acinetobacter sp. ADP1], encoded by ACIAD0131

Genes (13): yagF, xad, yjhG, xylD, SSO26655, HVO_B0027, kdaD, xylX, HVO_B0039, xylA, dopDH, lhpG, ACIAD0131
